Pathway figure: The molecular components of the protein degradation pathways of Paxillus involutus
Paper: The molecular components of the extracellular protein-degradation pathways of the ectomycorrhizal fungus Paxillus involutus. Firoz Shah, et al. New Phytol. 2013 Nov;200(3):875-887. PMC4282482, F6

Caption: The molecular components of the protein degradation pathways of Paxillus involutus. Organic nitrogen (N) in soil solution is degraded by the combined action of endo- (polyporopepsin, CnAP1, A01 unassigned peptidases, fungalysin, scytalidoilsin and grifolisin) and exo-peptidases (aminopeptidases, carboxypeptidases) into peptides, amino acids and ammonium (see text for details). Peptides and oligopeptides assimilation is facilitated by Peptide transporter family (PTR) and Oligopeptide transporter family (OPT), amino acids are transported by Yeast amino acid transporter (YAT) and L-type amino acid transporter (LAT) while ammonium is internalized using Amt transporters. Intracellular peptidases further degrade oligopeptides and peptides while amino acids and ammonium are incorporated into the amino acid metabolic pathway. Intercellular transfer of urea and polyamine are facilitated by DHA1 (Drug:H+ antiporter) and PiDur3 (P. involutus degradation of urea transporter). Vacuolar peptidases are active on proteins transported through amino acid/choline transporter (ACT) and amino acid/auxin porter (AAAP).
